Core components of the Hippo pathway in Drosophila and mammalian
The Role and Regulatory Mechanism of Hippo Signaling Components in the Neuronal System. Jinbo Cheng, et al. Front Immunol. 2020;11:281. PMC7042394, F1

The core components of the Hippo pathway in Drosophila and mammalian. The core components of Hippo signaling in mammalian cells include MST1/2 (orthologs of Hippo in Drosophila) and their adaptor protein SAV1 (orthologs of Salvador in Drosophila). The phosphorylated of MST1/2 activates LATS 1/2 (orthologs of Warts in Drosophila), which in turn phosphorylates the downstream YAP (ortholog of Yki in Drosophila) or TAZ, resulting in cytosolic retention by interacting with protein 14-3-3. Meanwhile, unphosphorylated YAP or TAZ which is relatively enriched in the nucleus, bind to their key transcriptional factors TEADs (orthologs of Sd in Drosophila), thus regulating the cell proliferation, differentiation, and survival.

Possible Homo sapiens genes, matched automatically to the figure's text: MST1, LATS1, MOB2
